GTF2F1 (general transcription factor IIF subunit 1)
Homo sapiens, OmniPath curated transcription factor targets

Targets, with the resources that list them (103):
- TOP3B (DNA topoisomerase III beta): ENCODE-proximal
- ID1 (inhibitor of DNA binding 1): ENCODE-proximal
- RPL37 (ribosomal protein L37): ENCODE-proximal
- H2AC8 (H2A clustered histone 8): ENCODE-proximal
- NOTUM (notum, palmitoleoyl-protein carboxylesterase): ENCODE-distal
- RPLP1 (ribosomal protein lateral stalk subunit P1): ENCODE-proximal
- EIF4A2 (eukaryotic translation initiation factor 4A2): ENCODE-proximal
- HNRNPR (heterogeneous nuclear ribonucleoprotein R): ENCODE-distal
- SLC4A8 (solute carrier family 4 member 8): ENCODE-distal
- CD55 (CD55 molecule (Cromer blood group)): ENCODE-proximal
- DANCR (differentiation antagonizing non-protein coding RNA): ENCODE-proximal
- ITPR1 (inositol 1,4,5-trisphosphate receptor type 1): ENCODE-distal
- SCN8A (sodium voltage-gated channel alpha subunit 8): ENCODE-distal
- EBI3 (Epstein-Barr virus induced 3): ENCODE-distal
- RAB36 (RAB36, member RAS oncogene family): ENCODE-proximal
- DDIT4 (DNA damage inducible transcript 4): ENCODE-proximal
- SNHG12 (small nucleolar RNA host gene 12): ENCODE-proximal
- BCR (BCR activator of RhoGEF and GTPase): ENCODE-proximal
- MAPK1 (mitogen-activated protein kinase 1): ENCODE-proximal
- RSPH14 (radial spoke head 14 homolog): ENCODE-proximal
- MPHOSPH6 (M-phase phosphoprotein 6): ENCODE-distal
- NLE1 (notchless homolog 1): ENCODE-proximal
- WDR74 (WD repeat domain 74): ENCODE-proximal
- ZNFX1 (zinc finger NFX1-type containing 1): ENCODE-proximal
- HNRNPA1 (heterogeneous nuclear ribonucleoprotein A1): ENCODE-proximal
- TKFC (triokinase and FMN cyclase): ENCODE-distal
- ANKRD30BL (ankyrin repeat domain 30B like): ENCODE-proximal
- H2BC13 (H2B clustered histone 13): ENCODE-proximal
- H2BC11 (H2B clustered histone 11): ENCODE-proximal
- ZNF280A (zinc finger protein 280A): ENCODE-proximal
- TUBGCP2 (tubulin gamma complex component 2): ENCODE-distal
- H3C3 (H3 clustered histone 3): ENCODE-proximal
- TUBB4B (tubulin beta 4B class IVb): ENCODE-proximal
- MYC (MYC proto-oncogene, bHLH transcription factor): ENCODE-proximal
- PALS2 (protein associated with LIN7 2, MAGUK p55 family member): ENCODE-distal
- YDJC (YdjC chitooligosaccharide deacetylase homolog): ENCODE-proximal
- UNC45B (unc-45 myosin chaperone B): ENCODE-proximal
- MRPL40 (mitochondrial ribosomal protein L40): ENCODE-proximal
- ZNF280B (zinc finger protein 280B): ENCODE-proximal
- H2BC6 (H2B clustered histone 6): ENCODE-proximal
- PI4KA (phosphatidylinositol 4-kinase alpha): ENCODE-proximal
- ETFB (electron transfer flavoprotein subunit beta): ENCODE-distal
- PLCG2 (phospholipase C gamma 2): ENCODE-distal
- BGLAP (bone gamma-carboxyglutamate protein): CollecTRI, TRRUST; PMID 9265625
- H2BC17 (H2B clustered histone 17): ENCODE-proximal
- LY86 (lymphocyte antigen 86): ENCODE-distal
- ASPSCR1 (ASPSCR1 tether for SLC2A4, UBX domain containing): ENCODE-distal
- H2AC12 (H2A clustered histone 12): ENCODE-proximal
- TRMT2A (tRNA methyltransferase 2A): ENCODE-proximal
- SDF2L1 (stromal cell derived factor 2 like 1): ENCODE-proximal
- THAP7 (THAP domain containing 7): ENCODE-proximal
- YPEL1 (yippee like 1): ENCODE-proximal
- LZTR1 (leucine zipper like post translational regulator 1): ENCODE-proximal
- UBASH3A (ubiquitin associated and SH3 domain containing A): ENCODE-distal
- ZNF718 (zinc finger protein 718): ENCODE-proximal
- H2BC12 (H2B clustered histone 12): ENCODE-proximal
- H1-2 (H1.2 linker histone, cluster member): ENCODE-proximal
- ZNF595 (zinc finger protein 595): ENCODE-proximal
- SNAP29 (synaptosome associated protein 29): ENCODE-proximal
- TARS1 (threonyl-tRNA synthetase 1): ENCODE-proximal
- TM4SF1 (transmembrane 4 L six family member 1): ENCODE-proximal
- H2AC6 (H2A clustered histone 6): ENCODE-proximal
- GNAZ (G protein subunit alpha z): ENCODE-proximal
- FNBP4 (formin binding protein 4): ENCODE-proximal
- AIF1L (allograft inflammatory factor 1 like): ENCODE-proximal
- ABL1 (ABL proto-oncogene 1, non-receptor tyrosine kinase): ENCODE-proximal
- PDE4DIP (phosphodiesterase 4D interacting protein): ENCODE-proximal
- IRF8 (interferon regulatory factor 8): ENCODE-distal
- HSPA5 (heat shock protein family A (Hsp70) member 5): ENCODE-proximal
- CTCFL (CCCTC-binding factor like): ENCODE-distal
- TAF12 (TATA-box binding protein associated factor 12): ENCODE-proximal
- H2AC21 (H2A clustered histone 21): ENCODE-proximal
- RAB3IL1 (RAB3A interacting protein like 1): ENCODE-distal
- H2BC5 (H2B clustered histone 5): ENCODE-proximal
- GPRC5A (G protein-coupled receptor class C group 5 member A): ENCODE-proximal
- RANBP1 (RAN binding protein 1): ENCODE-proximal
- PMF1 (polyamine modulated factor 1): ENCODE-proximal
- SAMSN1 (SAM domain, SH3 domain and nuclear localization signals 1): ENCODE-distal
- PPIL2 (peptidylprolyl isomerase like 2): ENCODE-proximal
- DLK1 (delta like non-canonical Notch ligand 1): ENCODE-distal
- H2AC17 (H2A clustered histone 17): ENCODE-proximal
- H4C9 (H4 clustered histone 9): ENCODE-proximal
- SPDL1 (spindle apparatus coiled-coil protein 1): ENCODE-distal
- H2BC21 (H2B clustered histone 21): ENCODE-proximal
- C12orf57 (chromosome 12 open reading frame 57): ENCODE-proximal
- NBPF1 (NBPF member 1): ENCODE-proximal
- SLC3A2 (solute carrier family 3 member 2): ENCODE-proximal
- CD7 (CD7 molecule): ENCODE-distal
- QRFP (pyroglutamylated RFamide peptide): ENCODE-proximal
- NUP214 (nucleoporin 214): ENCODE-proximal
- STX5 (syntaxin 5): ENCODE-proximal
- PRAME (PRAME nuclear receptor transcriptional regulator): ENCODE-proximal
- HSPA1B (heat shock protein family A (Hsp70) member 1B): ENCODE-proximal
- MEIOB (meiosis specific with OB-fold): ENCODE-distal
- RPL12 (ribosomal protein L12): ENCODE-distal, ENCODE-proximal
- H1-4 (H1.4 linker histone, cluster member): ENCODE-proximal
- LRSAM1 (leucine rich repeat and sterile alpha motif containing 1): ENCODE-proximal
- FADS3 (fatty acid desaturase 3): ENCODE-distal
- GP1BB (glycoprotein Ib platelet subunit beta): ENCODE-proximal
- H2AC7 (H2A clustered histone 7): ENCODE-proximal
- CCDC116 (coiled-coil domain containing 116): ENCODE-proximal
- FIBCD1 (fibrinogen C domain containing 1): ENCODE-proximal
- H2AC20 (H2A clustered histone 20): ENCODE-proximal
